Organism: Influenza A virus (A/swine/Kanagawa/2/1978(H1N2))
EC: 3.2.1.18
Specific function: Catalyzes the removal of terminal sialic acid residues from viral and cellular glycoconjugates. Cleaves off the terminal sialic acids on the glycosylated HA during virus budding to facilitate virus release. Additionally helps virus spread through the circulation by further removing sialic acids from the cell surface. These cleavages prevent self-aggregation and ensure the efficient spread of the progeny virus from cell to cell. Otherwise, infection would be limited to one round of replication. Described as a receptor-destroying enzyme because it cleaves a terminal sialic acid from the cellular receptors. May facilitate viral invasion of the upper airways by cleaving the sialic acid moieties on the mucin of the airway epithelial cells. Likely to plays a role in the budding process through its association with lipid rafts during intracellular transport. May additionally display a raft-association independent effect on budding. Plays a role in the determination of host range restriction on replication and virulence. Sialidase activity in late endosome/lysosome traffic seems to enhance virus replication.
Domains: Neur (PF00064)

Gene Ontology
Biological process: carbohydrate metabolic process; viral budding from plasma membrane
Cellular component: virion membrane; integral to membrane; host cell plasma membrane
Molecular function: exo-alpha-(2->8)-sialidase activity; exo-alpha-(2->6)-sialidase activity; exo-alpha-(2->3)-sialidase activity; metal ion binding

References
PMID 16192481, PMID 15567494, PMID 15744059, PMID 2005434

Protein: Neuraminidase (gene NA, UniProt Q09106, HMDBP14282)